FAT4
Organism: Homo sapiens
Protein name: Protocadherin Fat 4

Ligands in cell-cell communication lists:
DCHS1 (Protocadherin-16): listed by Baccin 2019 (via LIANA), ConnectomeDB2025, NicheNet v2, OmniPath ligrecextra; most lists have ligand and receptor the other way round; PMID 28826487, 36797229